Flavonoid biosynthesis in Petroselinum crispum (Parsley) (Petroselinum hortense)

Class: Secondary metabolite biosynthesis

Member: Chalcone synthase, gene CHS, UniProt P16107, EC 2.3.1.74
  (E)-4-coumaroyl-CoA + 3 malonyl-CoA + 3 H(+) = 2',4,4',6'-tetrahydroxychalcone + 3 CO2 + 4 CoA [RHEA:11128]
  Function: The primary product of this enzyme is 4,2',4',6'-tetrahydroxychalcone (also termed naringenin-chalcone or chalcone) which can under specific conditions spontaneously isomerize into naringenin.
Member: Flavanone 3-dioxygenase, gene FHT, UniProt Q7XZQ7, EC 1.14.11.9
  a (2S)-flavan-4-one + 2-oxoglutarate + O2 = a (2R,3R)-dihydroflavonol + succinate + CO2 [RHEA:18621] PMID:12782296
  Cofactors: Fe(2+), L-ascorbate
Member: Flavonol synthase/flavanone 3-hydroxylase, gene FLS, UniProt Q7XZQ6, EC 1.14.11.9, 1.14.20.6
  a (2R,3R)-dihydroflavonol + 2-oxoglutarate + O2 = a flavonol + succinate + CO2 + H2O [RHEA:21088] PMID:12782296
  a (2S)-flavan-4-one + 2-oxoglutarate + O2 = a (2R,3R)-dihydroflavonol + succinate + CO2 [RHEA:18621] PMID:12782296
  Cofactors: L-ascorbate, Fe cation
Member: Flavone synthase, gene FNSI, UniProt Q7XZQ8, EC 1.14.20.5
  a flavanone + 2-oxoglutarate + O2 = a flavone + succinate + CO2 + H2O [RHEA:10448] PMID:11524111, PMID:12782296
  Cofactors: Fe cation, L-ascorbate
  Location: Cytoplasm
